formononetin conjugates interconversion

Organisms with evidence: Glycine max, Cicer arietinum
Source: PlantCyc 17.0

Identifier: PWY-2904
Pathway class: Isoflavonoid Phytoalexin Biosynthesis; Isoflavonoid Biosynthesis; Metabolite Interconversion
Part of: superpathway of formononetin derivative biosynthesis
Linked pathways: formononetin -> formononetin biosynthesis
Expected taxonomic range: Fabaceae
References: PMID 6497385, 11730862, 6639051

Summary:
Malonyl glucosides have been frequently overlooked due to their lability and inadequate isolation procedures. Numerous N-and O-malonyl conjugates have been reported in different plant species, including isoflavones, isoflavanones and isoflavonoids but also xenobiotics, D-amino acids and the ethylene precursor 1-aminocyclopropane-1-carboxylic acid. The latter are considered to be detoxification products [PMID 6497385], whereas the former may serve as pools for the release of free aglycons. Released isoflavones can be either incorporated into the biosynthetic pathway of phytoalexins or act as phytoanticipins [PMID 11730862]. The finding that isoflavone conjugates are sometimes constitutively present in considerable amounts in legumes, support such a possible role as preformed toxins (phytoanticipins). Glucosides and malonyl glucosides of isoflavones, such as biochanin A and formononetin and further metabolic derivatives (e.g. cicerin, medicarpin) are exclusively located in the vacuole and it has been speculated, that acylation of these compounds could precede and facilitate their transport through the tonoplast [PMID 6639051].

Reactions in order:
1. UDP-α-D-glucose + formononetin => H+ + ononin + UDP (EC 2.4.1.170; RXN-4761)
   enzyme: isoflavone-7-O-glucosyltransferase [Cicer arietinum], gene not recorded
   follows step 4
2. ononin + malonyl-CoA => formononetin-7-O-glucoside-6''-malonate + coenzyme A (EC 2.3.1.115; RXN-4762)
   enzyme: isoflavone-7-O-glucoside-6''-O-malonyltranferase [Cicer arietinum], gene not recorded
   follows step 3
3. formononetin-7-O-glucoside-6''-malonate + H2O => H+ + malonate + ononin (RXN-4763)
   enzyme: isoflavone-7-O-glucoside-6''-O-malonate malonyltransferase [Cicer arietinum], gene not recorded; activated by D-isocitrate, malonate, succinate, citrate; inhibited by Hg2+, p-hydroxymercuribenzoate
4. ononin + H2O => formononetin + D-glucopyranose (EC 3.2.1.62; RXN-4764)
   enzyme: isoflavone-7-O-glucoside β-glucosidase [Cicer arietinum], gene not recorded; inhibited by Hg2+
   enzyme: isoflavone-7-O-glucoside β-glucosidase [Glycine max], gene not recorded
   follows step 1
